HLA-DOA
Type: protein
Organism: Homo sapiens
Identifier: P06340
Protein name: HLA class II histocompatibility antigen, DO alpha chain

Curated causal relations that act on it:
CIITA (MHC class II transactivator) increases the expression of HLA-DOA by transcriptional regulation (indirect).
  Evidence (PMID 11823510; Homo sapiens, B-lymphocyte): Class II transactivator is required for maximal expression of HLA-DOB in B cells HLA-DO, encoded by the HLA-DOA and HLA-DOB genes, has been shown to function as a modulator of Ag presentation. DNA microarray comparisons between B cells wild-type and mutant for the master regulator of MHC class II transcription, class II transactivator (CIITA), identified HLA-DOA and HLA-DOB as being up-regulated by CIITA.

RFX complex (complex: RFXAP, RFXANK, RFX5) increases the expression of HLA-DOA by transcriptional regulation (indirect).
  Evidence (PMID 11258423; in vitro): The RFX complex is comprised of three proteins – RFX5, RFXB, and RFXAP – all of which are required for expression of MHCII genes In our current studies, we have utilized electrophoretic mobility shift assays to characterize the DNA binding of the RFX5(1–330)2•RFXAP•RFXB complex to the proximal regulatory region from the HLA-DRα gene to gain insight into the DNA binding properties of the RFX complex